9-cis, 11-trans-octadecadienoyl-CoA (cpd31633) in ModelSEED biochemistry

formula C39H62N7O17P3S, charge -4, mass 1025.937; SMILES CCCCCC/C=C/C=C\CCCCCCCC(=O)SCCNC(=O)CCNC(=O)[C@H](O)C(C)(C)COP(=O)([O-])OP(=O)([O-])OC[C@H]1O[C@@H](n2cnc3c(N)ncnc32)[C@H](O)[C@@H]1OP(=O)([O-])[O-]; InChIKey AHZCZESKRQDJSS-CQBJTUNBSA-J

Synonyms: (9Z,11E)-octadecadienoyl-CoA; (9Z,11E)-octadecadienoyl-coenzyme A(4-); 3'-phosphonatoadenosine 5'-{3-[(3R)-3-hydroxy-2,2-dimethyl-4-({3-[(2-{[(9Z,11E)-octadeca-9,11-dienoyl]sulfanyl}ethyl)amino]-3-oxopropyl}amino)-4-oxobutyl] diphosphate}; 9Z, 11E-octadecadienoyl-CoA

MetaCyc CPD-15683; ChEBI 74297

Formed in:
- O2 + 2 H+ + (11E)-octadecenoyl-CoA + 2 Fe(II)-[cytochrome b5] <=> 2 H2O + 9-cis, 11-trans-octadecadienoyl-CoA + 2 Fe(III)-[cytochrome b5] (rxn50575)
Consumed in:
- 2 H2O + 2 NAD + 2 O2 + 2 CoA + 9-cis, 11-trans-octadecadienoyl-CoA => 2 NADH + 2 Acetyl-CoA + 2 H2O2 + 2 H+ + 5-cis, 7-trans-tetradecadienoyl-CoA (rxn41168)